Curated chemical-gene interactions, Comparative Toxicogenomics Database
Organism: Oreochromis niloticus

The compound results in decreased activity of protein:
- PPP2CA (PMID 31121173)

The compound results in increased expression of mRNA:
- PPP2CA (PMID 31121173)

The compound results in increased expression of protein:
- PPP2CA (PMID 31121173)

Compound: cyanoginosin-LA (MeSH C049865)
